LY 303511
Homo sapiens, Comparative Toxicogenomics Database, MeSH C093555

LY 303511 results in increased phosphorylation of protein:
- MAPKAPK2 (PMID 24176848)

LY 303511 results in increased susceptibility to protein:
- TNFSF10 (PMID 24176848)

Interactions in context:
- SB 203580 inhibits the reaction [LY 303511 results in increased phosphorylation of MAPKAPK2 protein] (PMID 24176848)

Effects on cell and tissue processes:
- [LY 303511 results in increased susceptibility to TNFSF10 protein] which results in increased cell death, in HeLa Cells (PMID 24176848)
- [LY 303511 results in increased susceptibility to TNFSF10 protein] which results in decreased cell population proliferation, in HeLa Cells (PMID 24176848)
